LNP1 (SGD:S000001235)
GO-CAM causal activity model. Organism: Saccharomyces cerevisiae S288C.

Annotated activities:
- LNP1 acts in endoplasmic reticulum tubular network organization [mutant phenotype: PMID 22729086]
- LNP1 acts in reticulophagy [mutant phenotype: PMID 29915089]
- LNP1 acts in response to endoplasmic reticulum stress [genetic interaction: PMID 27117666]
- LNP1 has zinc ion binding [automatically integrated combinatorial: PMID 30358795]
Other statements:
- LNP1 (located in cytoplasm) [high throughput direct assay: PMID 14562095]
- LNP1 (located in endoplasmic reticulum tubular network) [direct assay: PMID 22729086]
- LNP1 (located in endoplasmic reticulum) [high throughput direct assay: PMID 26928762]